# The Sec61B Ca2+ Channel (Sec61B) Family (TC 1.A.156)

Transporter Classification Database family. Class 1: Channels/Pores; subclass 1.A: α-Type Channels.

The Sec61B Ca2+ Channel (Sec61B) Family SEC61 translocon subunit β (SEC61B) increases in platelets from humans and mice with hyperglycemia and in megakaryocytes from mice with hyperglycemia. SEC61 is known to act as an endoplasmic reticulum (ER) calcium leak channel in nucleated cells. Using HEK293 cells, Kong et al. 2025 showed that SEC61B overexpression increased calcium flux into the cytosol and decreased protein synthesis. Concordantly, platelets in hyperglycemic mice mobilized more calcium and had decreased protein synthesis. Platelets in both humans and mice with hyperglycemia had increased ER stress. ER stress induced the expression of platelet SEC61B and increased cytosolic calcium. Inhibition of SEC61 with anisomycin decreased platelet calcium flux and inhibited platelet aggregation in vitro and in vivo. These studies demonstrate the existence of a mechanism whereby ER stress-induced upregulation of platelet SEC61B leads to increased cytosolic calcium, potentially contributing to platelet hyperreactivity in diabetes (Kong et al. 2025).